MNXR205326: reaction in the MetaNetX namespace

Reaction: 17a,20a-Dihydroxycholesterol + NADP(+) + H2O = 20-hydroxycholesterol + H(+) + O2 + NADPH
Mass and charge balanced.

The same reaction in each source database:
- VMH HMR_1933: O2 + h + Nicotinamide adenine dinucleotide phosphate - reduced + 20-hydroxycholesterol => Water + Nicotinamide adenine dinucleotide phosphate + 17Alpha,20Alpha-Dihydroxycholesterol
